(S)-lactate fermentation to propanoate, acetate and hydrogen

Organisms with evidence: Bifidobacterium longum, Rattus norvegicus, Mycoplasmoides pneumoniae M129, Streptococcus mutans, Lacticaseibacillus casei, Thermotoga maritima, Mycolicibacterium smegmatis, Methanothermobacter thermautotrophicus str. Delta H, Homo sapiens, Aspergillus terreus, Methanococcus maripaludis, Arabidopsis thaliana, Methylorubrum extorquens AM1, Medicago sativa, Sus scrofa, Mytilus trossulus, Mycobacterium tuberculosis H37Rv, Triticum aestivum, Escherichia coli str. K-12 substr. MG1655, Helicobacter pylori 26695, Ascaris suum, Propionibacterium freudenreichii subsp. shermanii, Chloroflexus aurantiacus, Metallosphaera sedula, Cereibacter sphaeroides, Fasciola hepatica, Clostridium pasteurianum, Chlamydomonas reinhardtii, Fructilactobacillus sanfranciscensis, Clostridium acetobutylicum, Paracoccus denitrificans, Roseovarius nubinhibens ISM, Salmonella enterica subsp. enterica serovar Typhimurium str. LT2, Clostridium kluyveri, Methanosarcina thermophila, Acetoanaerobium sticklandii, Clostridium acetobutylicum ATCC 824
Source: MetaCyc

Identifier: PWY-8086
Pathway class: Fermentation to Propanoate
Expected taxonomic range: Bacteria

Steps:
1. (S)-lactate + NAD+ <=> pyruvate + NADH + H+ (EC 1.1.1.27; L-LACTATE-DEHYDROGENASE-RXN)
   enzyme: L-lactate dehydrogenase [Bifidobacterium longum], encoded by ldh2 (BLLJ_1290); activated by β-D-fructose 1,6-bisphosphate (allosteric)
   enzyme: lactate dehydrogenase [Rattus norvegicus], encoded by Ldha (P04642)
   enzyme: L-lactate dehydrogenase, gene not recorded; activated by glycerol 2-phosphate, 3-phospho-D-glycerate; inhibited by ADP, UTP, NAD+, GTP, oxalate, ATP, phosphoenolpyruvate
   enzyme: L-lactate dehydrogenase [Mycoplasma pneumoniae], encoded by ldh (MPN_674)
   enzyme: L-lactate dehydrogenase [Streptococcus mutans], encoded by ldh (SMU_1115); activated by β-D-fructose 1,6-bisphosphate (allosteric); inhibited by oxamate (competitive)
   enzyme: L-lactate dehydrogenase [Lactobacillus casei], encoded by ldh (P00343); cofactors: NAD+; activated by β-D-fructose 1,6-bisphosphate (allosteric); inhibited by ADP, D-gluconate 6-phosphate, glycerone phosphate, ATP
   enzyme: L-lactate dehydrogenase, gene not recorded (protein Ldh); activated by β-D-fructose 1,6-bisphosphate; inhibited by Mn2+, Co2+, Zn2+, Cd2+
   enzyme: L-lactate dehydrogenase [Thermotoga maritima], encoded by ldh
2. pyruvate + hydrogencarbonate + ATP => H+ + oxaloacetate + ADP + phosphate (EC 6.4.1.1; PYRUVATE-CARBOXYLASE-RXN)
   enzyme: pyruvate carboxylase [Mycobacterium smegmatis], encoded by pyc (Q9F843); cofactors: biotin; activated by Mg2+ (allosteric), acetyl-CoA (allosteric), Co2+ (allosteric), Mn2+ (allosteric); inhibited by L-aspartate
   enzyme: pyruvate carboxylase [Methanothermobacter thermautotrophicus], encoded by pycA (MTH_1917) + pycB (MTH_1107); cofactors: biotin; activated by Mg2+ (allosteric); inhibited by 2-oxoglutarate, ADP
   enzyme: pyruvate carboxylase [Homo sapiens], encoded by PC (P11498); located in mitochondrial lumen, mitochondrion, cytoplasm
   enzyme: pyruvate carboxylase [Aspergillus terreus], encoded by pyc (O93918); cofactors: biotin
   enzyme: pyruvate carboxylase [Methanococcus maripaludis], encoded by picB (Q6M0D1) + picA (Q6M0D0)
3. oxaloacetate + NADH + H+ <=> (S)-malate + NAD+ (EC 1.1.1.37; MALATE-DEH-RXN)
   enzyme: malate dehydrogenase [Arabidopsis thaliana], encoded by AT5G09660 (At5g09660), AT1G53240 (At1g53240), AT2G22780 (At2g22780)
   enzyme: malate dehydrogenase (NAD-linked) [Methylobacterium extorquens], encoded by mdh (MexAM1_META1p1537)
   enzyme: malate dehydrogenase (NAD) [Arabidopsis thaliana], encoded by At3G47520 (At3g47520); located in chloroplast
   enzyme: malate dehydrogenase (NAD) [Medicago sativa], encoded by cMDH (O48905); located in cytosol
   enzyme: malate dehydrogenase [Sus scrofa], encoded by MDH1 (P11708)
   enzyme: malate dehydrogenase [Mytilus trossulus], encoded by cmdh (Q3S893)
   enzyme: malate dehydrogenase [Mycobacterium tuberculosis], encoded by mdh (Rv1240)
   enzyme: malate dehydrogenase [Homo sapiens], encoded by MDH1 (P40925)
   enzyme: malate dehydrogenase (NAD), gene not recorded
   enzyme: malate dehydrogenase [Triticum aestivum], encoded by cyMDH (A3KLL4); located in cytosol
   enzyme: malate dehydrogenase [Escherichia coli], encoded by mdh (b3236); located in membrane, cytosol
   enzyme: malate dehydrogenase, gene not recorded
   enzyme: malate dehydrogenase [Homo sapiens], encoded by MDH2 (P40926); located in mitochondrial lumen
4. (S)-malate <=> fumarate + H2O (EC 4.2.1.2; FUMHYDR-RXN)
   enzyme: fumarase [Helicobacter pylori], encoded by fumC (HP_1325)
   enzyme: fumarase B [Escherichia coli], encoded by fumB (b4122); inhibited by superoxide
   enzyme: fumarase [Escherichia coli], encoded by fumD (b1675), fumE (b2929); located in cytosol
   enzyme: fumarase, gene not recorded
   enzyme: fumarase [Arabidopsis thaliana], encoded by FUM2 (At5g50950); located in cytosol
   enzyme: fumarase [Ascaris suum], encoded by AY296131 (Q7Z1D9); inhibited by NAD+ (competitive), meso-tartrate (competitive), ATP (competitive)
   enzyme: fumarate hydratase [Homo sapiens], encoded by FH (P07954)
   enzyme: fumarase C [Escherichia coli], encoded by fumC (b1611); inhibited by citrate (competitive), tungstate (competitive); located in cytosol
   enzyme: fumarate hydratase, gene not recorded
   enzyme: fumarase A [Escherichia coli], encoded by fumA (b1612); cofactors: a [4Fe-4S] iron-sulfur cluster; inhibited by superoxide, 2-hydroxy-3-nitropropionate, Ag+, Cd2+, Zn2+, Hg2+
   enzyme: fumarase [Mycobacterium tuberculosis], encoded by fumC (Rv1098c)
5. a menaquinol [out] + fumarate <=> a menaquinone [out] + succinate (EC 1.3.5.1; R601-RXN)
   enzyme: fumarate reductase [Escherichia coli], encoded by frdA (b4154) + frdB (b4153) + frdC (b4152) + frdD (b4151); cofactors: a [2Fe-2S] iron-sulfur cluster, a [3Fe-4S] iron-sulfur cluster, a [4Fe-4S] iron-sulfur cluster, FAD; inhibited by malonate (competitive), pentachlorophenol (competitive), a ubiquinol analogue (competitive), a 2-alkyl-dinitrophenol derivative (competitive), oxaloacetate, 2-n-heptyl-4-hydroxyquinoline-N-oxide (noncompetitive), a 2-alkyl-dinitrophenol derivative (noncompetitive); located in inner membrane (sensu Gram-negative Bacteria), cytosol
   enzyme: fumarate reductase [Helicobacter pylori], encoded by frdC (HP_0193) + frdA (HP_0192) + frdB (HP_0191)
6. succinyl-CoA <=> (R)-methylmalonyl-CoA (EC 5.4.99.2; METHYLMALONYL-COA-MUT-RXN)
   enzyme: methylmalonyl-CoA mutase [Propionibacterium freudenreichii], encoded by mutA (P11652) + mutB (P11653); cofactors: adenosylcobalamin
   enzyme: methylmalonyl-CoA mutase [Chloroflexus aurantiacus], encoded by Caur_2509 (A9WI24) + Caur_2508 (A9WI23)
   enzyme: methylmalonyl-CoA mutase [Metallosphaera sedula], encoded by Msed_0638 (A4YEG1) + Msed_2055 (A4YIE3); cofactors: adenosylcobalamin
   enzyme: methylmalonyl-CoA mutase [Homo sapiens], encoded by MUT (P22033); cofactors: adenosylcobalamin; located in mitochondrion
   enzyme: methylmalonyl-CoA mutase [Cereibacter sphaeroides], encoded by mcmA (RHOS4_07790)
   enzyme: methylmalonyl-CoA mutase, gene not recorded (protein methylmalonyl-CoA mutase subunit); cofactors: adenosylcobalamin
   enzyme: methylmalonyl-CoA mutase, gene not recorded
   enzyme: methylmalonyl-CoA mutase [Escherichia coli], encoded by scpA (b2917); cofactors: adenosylcobalamin; inhibited by Mn2+, Zn2+; located in cytosol
   follows step 9
7. (R)-methylmalonyl-CoA <=> (S)-methylmalonyl-CoA (EC 5.1.99.1; METHYLMALONYL-COA-EPIM-RXN)
   enzyme: methylmalonyl-CoA epimerase [Chloroflexus aurantiacus], encoded by mcee (A9WGS0)
   enzyme: DL-methylmalonyl-CoA racemase, gene not recorded (protein methylmalonyl-CoA racemase subunit); activated by Co2+, Fe2+, succinyl-CoA (allosteric), Mn2+; inhibited by EDTA, acetyl-CoA, coenzyme A, Cd2+, Cu2+, glutaryl-CoA, malonyl-CoA, Zn2+, octanoyl-CoA, propanoyl-CoA, butanoyl-CoA
   enzyme: methylmalonyl-CoA epimerase [Cereibacter sphaeroides], encoded by epi (B8XVS7); cofactors: Co2+
   enzyme: methylmalonyl-CoA epimerase [Homo sapiens], encoded by MCEE (Q96PE7)
   enzyme: methylmalonyl CoA epimerase [Propionibacterium freudenreichii], encoded by GI:18042134 (Q8VQN0); cofactors: Co2+
   enzyme: methylmalonyl-CoA epimerase [Metallosphaera sedula], encoded by Msed_0639 (A4YEG2); cofactors: Mg2+, Ni2+, Co2+
   enzyme: methylmalonyl-CoA epimerase, gene not recorded
8. (S)-methylmalonyl-CoA + H+ [out] + Na+ => CO2 + propanoyl-CoA + Na+ [out] (EC 7.2.4.3; RXN-19738)
   enzyme: (S)-methylmalonyl-CoA decarboxylase, gene not recorded
9. propanoyl-CoA + succinate <=> propanoate + succinyl-CoA (EC 2.8.3.27; RXN0-268)
   enzyme: propionyl-CoA:succinate CoA transferase [Fasciola hepatica], encoded by ASCT (C6EUD4); located in mitochondrion
   enzyme: propionyl-CoA:succinate CoA transferase, gene not recorded (protein propanoyl-CoA:succinate CoA transferase)
   enzyme: propionyl-CoA:succinate CoA transferase [Escherichia coli], encoded by scpC (b2920); located in cytosol
   follows step 5
10. pyruvate + coenzyme A <=> formate + acetyl-CoA (EC 2.3.1.54; PYRUVFORMLY-RXN)
   enzyme: pyruvate formate lyase, gene not recorded; activated by pyruvate formate lyase activating enzyme
   enzyme: pyruvate formate-lyase [Streptococcus mutans], encoded by pfl (SMU_402); inhibited by glycerone phosphate, D-glyceraldehyde 3-phosphate
   enzyme: pyruvate formate-lyase, gene not recorded (protein activated 2-ketobutyrate formate-lyase / pyruvate formate-lyase 4)
   enzyme: pyruvate formate-lyase [Escherichia coli], encoded by pflB (b0903); inhibited by phosphinate (irreversible), methacrylate (irreversible), oxygen (irreversible); located in cytosol
   enzyme: pyruvate formate-lyase [Clostridium pasteurianum], encoded by pfl (Q46266)
   enzyme: pyruvate formate-lyase [Escherichia coli], encoded by tdcE
   enzyme: pyruvate formate-lyase [Chlamydomonas reinhardtii], encoded by PFL1 (A8HMX2); located in mitochondrion, chloroplast
   follows step 1
11. phosphate + acetyl-CoA <=> acetyl phosphate + coenzyme A (EC 2.3.1.8; PHOSACETYLTRANS-RXN)
   enzyme: phosphotransacetylase [Lactobacillus sanfranciscensis], encoded by pta (Q9F1X6)
   enzyme: phosphotransacetylase [Clostridium acetobutylicum], encoded by pta (CA_C1742); activated by K+, ammonium; inhibited by Na+
   enzyme: phosphate acetyltransferase [Escherichia coli], encoded by pta (b2297); activated by phosphoenolpyruvate, pyruvate; inhibited by NADH (noncompetitive), pyruvate, NADPH (noncompetitive), phosphoenolpyruvate, ATP (noncompetitive), ADP (noncompetitive); located in cytosol
   enzyme: phosphotransacetylase, gene not recorded; cofactors: K+; inhibited by phosphate, Na+, sulfate, arsenate
   enzyme: phosphate acetyltransferase [Mycoplasma pneumoniae], encoded by pta (MPN_428); located in cytosol
   enzyme: phosphotransacetylase, gene not recorded
   enzyme: phosphate acetyltransferase [Paracoccus denitrificans], encoded by pta (P39197)
   enzyme: phosphate acetyltransferase, gene not recorded
   enzyme: phosphate acetyltransferase [Roseovarius nubinhibens], encoded by pta (A3SR26)
   enzyme: phosphate acetyltransferase [Escherichia coli], encoded by eutD (b2458); activated by pyruvate; located in cytosol
   enzyme: phosphate acetyltransferase [Chlamydomonas reinhardtii], encoded by PAT2 (A8IZZ9); located in chloroplast
   enzyme: phosphate acetyltransferase [Thermotoga maritima], encoded by pta (TM_1130); activated by Mg2+, ammonium chloride; inhibited by ammonium sulfate; located in cytosol
   enzyme: phosphate acetyltransferase [Salmonella enterica], encoded by pduL (STM2047)
   enzyme: phosphate acetyltransferase [Clostridium kluyveri], encoded by pta (A5N801)
   enzyme: phosphate acetyltransferase [Methanosarcina thermophila], encoded by pta; located in plasma membrane
12. ADP + acetyl phosphate <=> ATP + acetate (EC 2.7.2.15, 2.7.2.1; ACETATEKIN-RXN)
   enzyme: acetate kinase [Salmonella enterica], encoded by eutP (STM2469), eutQ (STM2468)
   enzyme: acetate kinase, gene not recorded
   enzyme: acetate kinase [[Clostridium] sticklandii], encoded by ackA (E3PRH0)
   enzyme: acetate kinase [Escherichia coli], encoded by purT (b1849); located in cytosol
   enzyme: acetate kinase [Thermotoga maritima], encoded by ackA (TM_0274); cofactors: Mn2+; located in cytosol
   enzyme: acetate kinase [Clostridium acetobutylicum], encoded by ackA (CA_C1743); cofactors: Mn2+; inhibited by p-hydroxymercuribenzoate, Hg2+
   enzyme: acetate kinase, gene not recorded (protein Ack); cofactors: Mg2+; inhibited by phenylglyoxal, diethylpyrocarbonate
   enzyme: acetate kinase, gene not recorded; activated by Mg2+ (allosteric)
   enzyme: acetate kinase [Escherichia coli], encoded by ackA (b2296); cofactors: Mg2+; inhibited by p-chloromercuribenzoate; located in cytosol
   enzyme: acetate kinase [Chlamydomonas reinhardtii], encoded by ACK1 (A8J000); located in chloroplast
   enzyme: acetate kinase [Clostridium kluyveri], encoded by ackA (CKL_1391)
   enzyme: acetate kinase [Mycoplasma pneumoniae], encoded by ackA (MPN_533); located in cytosol
   enzyme: acetate kinase [Methanosarcina thermophila], encoded by ack
13. H+ + formate => CO2 + H2 (FHLMULTI-RXN)
   enzyme: formate hydrogenlyase complex [Escherichia coli], encoded by fdhF (b4079) + hycE (b2721) + hycB (b2724) + hycG (b2719) + hycF (b2720) + hycC (b2723) + hycD (b2722); located in inner membrane (sensu Gram-negative Bacteria), periplasm (sensu Gram-negative Bacteria), cytosol
   follows step 10

Genes (68): ldh2, Ldha, ldh, pyc, pycA, pycB, PC, picB, picA, AT5G09660, mdh, At3G47520, cMDH, MDH1, cmdh, AT1G53240, cyMDH, AT2G22780, MDH2, fumC, fumB, fumD, FUM2, AY296131, FH, fumE, fumA, frdA, frdB, frdC, frdD, mutA, mutB, Caur_2509, Caur_2508, Msed_0638, Msed_2055, MUT, mcmA, scpA, mcee, epi, MCEE, GI:18042134, Msed_0639, ASCT, scpC, pfl, pflB, tdcE, PFL1, pta, eutD, PAT2, pduL, eutP, ackA, purT, ACK1, eutQ, ack, fdhF, hycE, hycB, hycG, hycF, hycC, hycD
